MNXR97660: Deoxynucleotide carrier (dttp), mitochondrial

Reaction: dTDP [side 1] + dTTP [side 2] = dTDP [side 2] + dTTP [side 1]
Mass and charge balanced. Transport between compartments.
Compounds:
- dTDP (MNXM152; chebi:58369), C10H13N2O11P2, charge -3, SMILES CC1=CN([C@H]2C[C@H](O)[C@@H](COP(=O)([O-])OP(=O)([O-])[O-])O2)C(=O)NC1=O
- dTTP (MNXM394; chebi:37568), C10H13N2O14P3, charge -4, SMILES CC1=CN([C@H]2C[C@H](O)[C@@H](COP(=O)([O-])OP(=O)([O-])OP(=O)([O-])[O-])O2)C(=O)NC1=O

The same reaction in each source database:
- BiGG DNDPt47m (Deoxynucleotide carrier (dttp), mitochondrial): DTDP C10H13N2O11P2 [cytosol] + DTTP C10H13N2O14P3 [mitochondrion] = DTTP C10H13N2O14P3 [cytosol] + DTDP C10H13N2O11P2 [mitochondrion]
- ModelSEED rxn34498 (Deoxynucleotide carrier (dttp), mitochondrial; Deoxynucleotide carrier (dttp); R_DTTPtm): dTDP [inside] + TTP [outside] = dTDP [outside] + TTP [inside]
- VMH DNDPt47m: dTDP [mitochondrion] + dTTP [cytosol] => dTTP [mitochondrion] + dTDP [cytosol]
